# Fenethylline hydrochloride (USAN)
KEGG drug D04147

Properties:
Formula: C18H23N5O2. HCl
Exact mass: 377.1619
Mol weight: 377.87

Efficacy:
Stimulant (central)

Class:
Respiratory system agent
DG01616  Xanthine derivative
DG01612  Xanthine-type central nervous system stimulant

Classification:
Anatomical Therapeutic Chemical (ATC) classification > N NERVOUS SYSTEM > N06 PSYCHOANALEPTICS > N06B PSYCHOSTIMULANTS, AGENTS USED FOR ADHD AND NOOTROPICS > N06BA Centrally acting sympathomimetics > N06BA10 Fenetylline
Drug groups > Respiratory system agent > DG01616  Xanthine derivative > DG01612  Xanthine-type central nervous system stimulant > DG00971  Fenetylline

Comment:
ATC code: N06BA10
Chemical structure group: DG00971

Cross-references:
CAS: 1892-80-4
PubChem: 47206094
LigandBox: D04147
J-GLOBAL: J473.010K
